Pathway figure: Transcriptomic Analysis of Fish Hosts Responses to Nervous Necrosis Virus
Paper: Transcriptomic Analysis of Fish Hosts Responses to Nervous Necrosis Virus. Dimitra K. Toubanaki, et al. Pathogens. 2022 Feb;11(2):201. PMC8875540, F3
Candidate Homo sapiens genes, from OCR of the figure and alias matching: FUS, CTSZ, CD8A, NUP133, TRA, SACS, SMCHD1, DHX58, EPSTI1, ETS1, RSAD2, EBI3

Caption: Protein-protein interaction (PPI) networks for the most frequently differentially expressed proteins found in different teleost fishes during NNV infection. This is retrieved via API access to the STRING database (https://string-db.org) (accessed on 14 January 2022) and was performed based on the Danio rerio protein database. Of the 65 proteins, 34 proteins are illustrated, as the rest were not found in the Search Tool for the Retrieval of Interacting Genes/Proteins database of the STRING database. Each node represents a differentially expressed protein. Node colors illustrate a protein’s involvement in the three significantly enriched biological processes identified by Biological Networks Gene Ontology (red nodes, Toll-like receptor signaling pathway; blue nodes, apoptosis; green nodes, cytokine signaling in the immune system). Gray nodes are not associated with any of the significantly enriched biological processes. The edges represent protein-protein interactions, and the nature of the protein-protein interactions are color-coded, as indicated in the figure.
